Epigenetic regulation in the drought stress response
Chromatin changes in response to drought, salinity, heat, and cold stresses in plants. Jong-Myong Kim, et al. Front Plant Sci. 2015;6:114. PMC4345800, F1

Epigenetic regulation in the drought stress response. Under drought stress, NCED3, a key gene in the abscisic acid (ABA) biosynthesis pathway, is activated with an increase in H3K4me3 marked by the histone methyltransferase ATX1. Active histone marks, such as H3K4me3 and H3K9ac were enriched on many drought-responsive genes. During recovery from drought stress, H3K9ac is rapidly removed, while H3K4me3 is removed more slowly, indicating that H3K4me3 may be involved in epigenetic memory.
